MNXR203019: reaction in the MetaNetX namespace

Reaction: L-lysyl-L-alpha-amino acid (MNXM1561357) [side 1] = L-lysyl-L-alpha-amino acid (MNXM1561357) [side 2]
Mass and charge balanced. Transport between compartments.

The same reaction in each source database:
- Rhea 79387: L-lysyl-L-alpha-amino acid(out) = L-lysyl-L-alpha-amino acid(in)
